Candidate Mus musculus genes, from OCR of the figure and alias matching: Psat1, Yap1, Cm

Caption: Proposed PSAT1 induced molecular and metabolic signaling pathway in cardiac repair. PSAT1 induces CM proliferation and cardiac repair in the heart by two different pathways. At the molecular level, PSAT1 induces the YAP1-β-catenin molecular axis, and metabolically it activates the SSP. YAP1 transactivates PSAT1, PSAT1, in turn, stabilizes β-catenin by phosphorylating Ser9 of GSK3β, and β-catenin translocate to the nucleus and interacts with YAP1, resulting in CM proliferation and cardiac repair. SSP induces CM proliferation by activating the nucleotide synthesis pathway and inhibiting oxidative stress, CM apoptosis, and DNA damage response by generating higher glutathione (GSH) levels
Paper: Phosphoserine aminotransferase 1 promotes serine synthesis pathway and cardiac repair after myocardial infarction. Ajit Magadum, et al. Theranostics. 2025;15(15). PMC12315692, F8
Pathway figure: Proposed PSAT1 induced molecular and metabolic signaling pathway in cardiac repair
